Type: complex
Organism: Homo sapiens

Curated causal relations that act on it:
- IAPP (Islet amyloid polypeptide) up-regulates the activity of [this complex] by binding.
  Evidence (PMID 35324283; Homo sapiens): Amylin receptors (AMYRs) are heterodimers of the calcitonin (CT) receptor (CTR) and one of three receptor activity-modifying proteins (RAMPs), AMY1R, AMY2R, and AMY3R.
- CALCR (Calcitonin receptor) is a component of [this complex].
  Evidence (PMID 35324283; Homo sapiens): Amylin receptors (AMYRs) are heterodimers of the calcitonin (CT) receptor (CTR) and one of three receptor activity-modifying proteins (RAMPs), AMY1R, AMY2R, and AMY3R.
- RAMP1 (Receptor activity-modifying protein 1) is a component of [this complex].
  Evidence (PMID 35324283; Homo sapiens): Amylin receptors (AMYRs) are heterodimers of the calcitonin (CT) receptor (CTR) and one of three receptor activity-modifying proteins (RAMPs), AMY1R, AMY2R, and AMY3R.

Regulated entity: Amylin receptor 1 complex
Identifier: SIGNOR-C666
Members: RAMP1, CALCR